A drug

## Efficacy
* Active immunization (influenza virus)

## Interactions
* Drug interaction

The drug described above: Influenza HA vaccine (JP18)
KEGG drug D05182

## Classification
* Anatomical Therapeutic Chemical (ATC) classification > J ANTIINFECTIVES FOR SYSTEMIC USE > J07 VACCINES > J07B VIRAL VACCINES > J07BB Influenza vaccines > J07BB01 Influenza, inactivated, whole virus
* Therapeutic category of drugs in Japan > 6  Agents against pathologic organisms and parasites > 63  Biological preparations > 631  Vaccines > 6313  Viral vaccines
* Drugs listed in the Japanese Pharmacopoeia > Chemicals

## Comment
* Therapeutic category: 6313
* ATC code: J07BB01
* Chemical structure group: DG00674
* Product (DG00674): D04536<US> D05182<JP>

## Cross-references
* PubChem: 17398249
